Organism: Bacillus subtilis 168
Source: DBTBS 4.1
Positions: relative to the transcription start

Activated targets (1):
Operon levDEFG-sacC
  - levD, phosphotransferase system (PTS) fructose-specific enzyme IIA component: SigL promoter, site TATGAACCTGTATTAAATGGAACACCATTTTAATACAGGTTTA at -148:-106, Debarbouille M, et al. (1991): DB RG; Martin-Verstraete I, et al. (1994): DP DB GS FT; SigL promoter, site AAGTGTTTCAACAACAAATTGCTA at -92:-69, Debarbouille M, et al. (1991): DB RG; Martin-Verstraete I, et al. (1994): DP SDM GS FT

Regulon: LevR regulon
Activator which regulates the neighboring operon. Note that -144:-130 and -108:-120 makes a palindromic structure
Regulator gene: transcriptional regulator (NifA/NtrC family)
Factor type: NifA/NtrC
